RN7SL333P (Homo sapiens): relations recorded in Comparative Toxicogenomics Database

RN7SL333P is affected by acrylamide [PMID 32763439]; sodium arsenite [PMID 34032870].